Pop5 (MGI:MGI:2151221)
Organism: Mus musculus
Type: Gene Ontology causal activity model

Annotated activities:
- Pop5 acts causally upstream of or within rRNA processing [sequence alignment: PMID 11413139]
- Pop5 acts causally upstream of or within tRNA processing [direct assay: PMID 11413139]
- Pop5 has ribonuclease MRP activity [sequence alignment: PMID 11413139]
- Pop5 has ribonuclease P activity [direct assay: PMID 11413139]
Other statements:
- Pop5 (part of nucleolar ribonuclease P complex) [direct assay: PMID 11413139]
- Pop5 (part of ribonuclease MRP complex) [sequence alignment: PMID 11413139]